Text mining of the figure suggests these Homo sapiens genes: DBF4, S100A4, MCM8, ZWINT, BUB1B, CEP55, SNCG, MMS22L, ZNF329, PNMA2, MCM3, CFDP1, HMGA2, CDK1, MCM4, SNRPN, ST6GALNAC2, L3MBTL1, SMAD3, CLUH, CDKN3, MYO1B, ZDHHC4, BLCAP, ESR1, TOP2A, TMEM254, ATF3, FHL2, RAP2C, FZD2, MYH14, RUNX1T1, ROR2, WNT5A, FZD1, ZNF398, KIF1A, ETS1, MAF, SOX9, ETS2, BACH1, TNFRSF4, RIPK4, TRAF1, HSD17B12, TNFRSF12A, ACADL, NPEPL1, SGSM3, GJA1, TNFSF12, DUSP1, NRM, TNFRSF11B, OAT, CD163, MAPK11, DUSP10, PLAU, TNFRSF10D, IER3, PDGFC, SERPINE1, PLAT, PLAUR, FBLN5, LTBP2, COMP, COL9A2, TYK2, LRP1B, SOD3, FAP, COL2A1, TGFBI, SPARC, COL1A1, PCSK4, COL7A1, IGFBP3, LAMB3, IGF2, CD44, IGFBP6, COL8A2, LGALS9, VCAN, HLA-DQA2, ADAMTS1, LGALS8, SELP, ITIH4, SERPING1, CCL20, HAPLN1
Text mining of the figure suggests these Mus musculus genes: Dbf4, S100a4, Mcm8, Zwint, Bub1b, Cep55, Sncg, Mms22l, Pnma2, Mcm3, Cfdp1, Hmga2, Cdk1, Mcm4, Snrpn, St6galnac2, L3mbtl1, Smad3, Cluh, Cdkn3, Myo1b, Zdhhc4, Blcap, Esr1, Top2a, Tmem254, Atf3, Fhl2, Rap2c, Fzd2, Myh14, Runx1t1, Ror2, Wnt5a, Fzd1, Kif1a, Ets1, Maf, Sox9, Ets2, Bach1, Tnfrsf4, Ripk4, Traf1, Hsd17b12, Tnfrsf12a, Acadl, Npepl1, Sgsm3, Gja1, Tnfsf12, Dusp1, Nrm, Tnfrsf11b, Oat, Cd163, Mapk11, Dusp10, Plau, Ier3, Pdgfc, Serpine1, Plat, Plaur, Fbln5, Ltbp2, Comp, Col9a2, Tyk2, Lrp1b, Sod3, Fap, Col2a1, Tgfbi, Sparc, Col1a1, Pcsk4, Col7a1, Igfbp3, Lamb3, Igf2, Cd44, Igfbp6, Col8a2, Lgals9, Vcan, Adamts1, Lgals8, Selp, Itih4, Serping1, Ccl20, Hapln1

Caption: PhenomeExpress analysis. Network analysis incorporating cross-species gene-phenotype associations, identified 23 differentially expressed networks based on direct protein–protein interactions in the damaged cartilage. Sub-networks linked to OA included; mitotic cell cycle (P = 0.0001) (A), regulation of transcription (P = 0.021) (B), Wnt signalling and calcium modulating pathway (P = 0.0102) (C), apoptotic processes (P = 0.0056) (D), negative regulation of blood coagulation (P = 0.0001) (E) and ECM organisation (P = 0.0001) (F). The fold change of the proteins is shown by the node colour and OA associated phenotype annotated proteins used to generate the sub-networks are shown with a black border.
Paper: Gene expression changes in damaged osteoarthritic cartilage identify a signature of non-chondrogenic and mechanical responses. S.L. Dunn, et al. Osteoarthritis Cartilage. 2016 Aug;24(8):1431-1440. PMC4989048, F3
Pathway figure: PhenomeExpress analysis
